The Putative Broad-spectrum Antimicrobial Peptide, HJH-1 (HJH-1) Family (TC 1.D.107)

Transporter Classification Database family. Class 1: Channels/Pores; subclass 1.D: Non-Ribosomally Synthesized Channels.

The Putative Broad-spectrum Antimicrobial Peptide, HJH-1 (HJH-1) Family Wang et al. 2018 examined the antimicrobial and membrane activity of HJH-1, a cationic peptide derived from the hemoglobin alpha-subunit of bovine erythrocytes P3. HJH-1 showed potent antimicrobial activity against different bacterial species associated with infection and causes weaker hemolysis of erythrocytes, at least five times the minimal inhibitory concentration (MIC). HJH-1 is stabile in a range of temperatures, pH values, and ionic strength. In the presence of HJH-1 (1x MIC), Escherichia coli membranes rapidly depolarised although red blood cells showed gradual hyperpolarisation. Scanning electron microscopy and transmission electron micrographs showed that HJH-1 (1x MIC) damaged the membranes of Escherichia coli, Staphylococcus aureus, and Candida albicans. Thus, HJH-1 has broad-spectrum antimicrobial activity by disrupting microbial membranes (Wang et al. 2018).